Reaction: glutathione:insulin oxidoreductase
KEGG reaction R02824

Equation
Insulin + 2 Glutathione <=> Reduced insulin + Glutathione disulfide

Compounds
Glutathione (C00051, C10H17N3O6S)
Glutathione disulfide (C00127, C20H32N6O12S2)
Insulin (C00723)
Reduced insulin (C02288)

Substrate-product pairs
Glutathione / Glutathione disulfide (RC00011)

Pathways
Glutathione metabolism (map00480)
Metabolic pathways (map01100)

Enzymes
protein-disulfide reductase (glutathione) (EC 1.8.4.2)

Orthologs
protein-disulfide reductase (glutathione) (TXNDC12, K05360): human TXNDC12
